ELF3: innate immunity interactions
Curated in InnateDB. Organism: Homo sapiens.

NFKB1 interacts with ELF3 (physical association; ELF3 dna). electrophoretic mobility supershift assay, smooth muscle cell, aorta smooth muscle cell line, PMID 11036073
PAK1 interacts with ELF3 (physical association). coimmunoprecipitation, epithelial cell, breast cancer cell line, PMID 17491012
PAK1 physically interacts with ELF3 (physical interaction). pull down, epithelial cell, mammary epithelial cell line, PMID 17491012; anti bait coimmunoprecipitation, epithelial cell, breast cancer cell line, PMID 17491012; enzymatic study, PMID 17491012
Phosphorylation of ELF3 by PAK1 (phosphorylation; PAK1 as enzyme, ELF3 as enzyme target). protein kinase assay, PMID 17491012
RELA interacts with ELF3 (physical association; ELF3 dna). electrophoretic mobility supershift assay, smooth muscle cell, aorta smooth muscle cell line, PMID 11036073
TGFBR2 interacts with ELF3 (transcriptional regulation). electrophoretic mobility shift assay, PMID 9417054